Regulon: SO3393 regulon
Organism: Shewanella amazonensis SB2B
Source: RegPrecise 3
Regulator type: Transcription factor
Regulation mode: repressor
Size: 2 genes in 2 operons
Method: comparative genomics reconstruction; positions are relative to the first gene's start codon
Biological process: Drug resistance
Regulator family: TetR
Regulator locus tag: Sama_2408
Regulog: SO3393 - Shewanellaceae

Regulated operons:
- SO3393. Sites: TTTTGAACAGGCATTCAAAA at -113 (score 5.2); TCTTGAACATACATTCAAGA at -86 (score 6.8); TTTTGAACATACATTCAAAA at -62 (score 5.7). Genes: SO3393 (Sama_2408): Transcriptional regulator, TetR family.
- SO3392. Sites: TTTTGAATGTATGTTCAAAA at -86 (score 5.7); TCTTGAATGTATGTTCAAGA at -62 (score 6.8); TTTTGAATGCCTGTTCAAAA at -35 (score 5.2). Genes: SO3392 (Sama_2407): NADH-dependent flavin oxidoreductase, Oye family.
